Organism: Mus musculus
Source: CORUM 5.0

Subunits:
1. Ikbkg
2. Map3k1
3. Traf2
4. Ube2n

Complex: Cytosolic multicomponent signaling complex, anti-CD40 stimulated, (Ikbkg, Map3k1, Traf2, Ube2n)